Curated chemical-gene interactions, Comparative Toxicogenomics Database
Organism: Danio rerio

The compound affects the activity of protein:
- esr2a (PMID 25106122)

Compound: 1,3-bis(4-hydroxyphenyl)-4-methyl-5-(4-(2-piperidinylethoxy)phenol)-1H-pyrazole (MeSH C524478)
